trypsinogen T7 activation
Organism: Mus musculus
Type: Gene Ontology causal activity model

Activities in causal order:
1. cysteine-type endopeptidase activity, enabled by Ctsb [direct assay: PMID 30487519]
   input: Prss3b [PMID 30487519]
   is causally upstream of, positive effect (+) step 2 (Prss3b serine-type endopeptidase activity) [author statement supported by traceable reference: PMID 30487519]

2. serine-type endopeptidase activity, enabled by Prss3b [author statement supported by traceable reference: PMID 30487519]

Gene products: Ctsb, Prss3b